MIR301B (Homo sapiens): relations recorded in Comparative Toxicogenomics Database

MIR301B is affected by 2,3,7,8-tetrachlorodibenzodioxine [PMID 30096437]; Licochalcone B [PMID 33647349]; Resveratrol [PMID 25605016]; sodium arsenite [PMID 34032870].